MNXR135128: geranyl-diphosphate diphosphate-lyase [cyclizing, (+)-alpha-pinene-forming]

Reaction: (2E)-geranyl diphosphate (MNXM100) = diphosphate (MNXM11) + (1R,5R)-alpha-pinene (MNXM1364658)
Mass and charge balanced.
Compounds:
- (2E)-geranyl diphosphate (MNXM100; chebi:58057), C10H17O7P2, charge -3, SMILES CC(C)=CCC/C(C)=C/COP(=O)([O-])OP(=O)([O-])[O-]
- diphosphate (MNXM11; chebi:33019), HO7P2, charge -3, SMILES [H]OP(=O)([O-])OP(=O)([O-])[O-]
- (1R,5R)-alpha-pinene (MNXM1364658; chebi:28261), C10H16, charge 0, SMILES CC1=CC[C@@H]2C[C@H]1C2(C)C
EC numbers: 4.2.3.121 ((+)-alpha-pinene synthase); 4.2.3.14 (Transferred entry: 4.2.3.119 and 4.2.3.120)

The same reaction in each source database:
- KEGG R09974 (geranyl-diphosphate diphosphate-lyase [cyclizing, (+)-alpha-pinene-forming]): Geranyl diphosphate <=> (+)-alpha-Pinene + Diphosphate
- MetaCyc RXN-8563: geranyl diphosphate => (+)-alpha-pinene + diphosphate
- Rhea 32575: (2E)-geranyl diphosphate = (1R,5R)-alpha-pinene + diphosphate
- ModelSEED rxn06074 (beta-geraniolene synthase; (-)-(1S,5S)-pinene synthase; 4.2.3.14-RXN.c; geranyldiphosphate diphosphate lyase (pinene forming); pinene synthase): Geranyldiphosphate = PPi + Pinene
- ModelSEED rxn16820 (geranyl-diphosphate diphosphate-lyase [cyclizing, (+)-alpha-pinene-forming]; (+)-alpha-pinene synthase; R09974): Geranyldiphosphate = PPi + H+ + (+)-alpha-Pinene
